Pathway figure: Is there a specific calcium signal out there to decode combined biotic stress and temperature elevation?
Paper: Is there a specific calcium signal out there to decode combined biotic stress and temperature elevation?. Sarah Carpentier, et al. Front Plant Sci. 2022;13:1004406. PMC9669060, F1
Automatic matches of the figure's words to Homo sapiens gene names (unchecked): ZAR1, BAK1, DND1, CBL

Caption: Involvement of calcium signaling in response to biotic and elevated temperature constraints. Plant defense responses to pathogens trigger calcium variations which are relayed by calcium sensors (CaM, CMLs, CDPKs or CBLs) to targets allowing the establishment of specific responses. The P. syringae’s flagellin is recognized by the Pathogen Recognition Receptors (PRR) complex FLS2/BAK1 and induce PTI leading to the kinase BIK1 phosphorylation which phosphorylates CNGC calcium channels and allows calcium entry. The NLR ZAR1 recognizes P. syringae effectors delivered in the cytosol inducing ETI and forms a pentameric structure integrating the plasmalemma (resistosome) () to act as a calcium-permeable channel. CNGC2-4 are also temperature-sensitive channels allowing calcium entry upon temperature elevation (). Their activity is negatively regulated by the CaM7 (). In response to elevated temperature, the rice TT2 complex, composed by a G-subunit, is involved in thermotolerance (). TT2 signaling pathway is mediated by the transcription factor SCT1 that interact with CaM to repress genes required for thermotolerance. Under combined flagellin treatment and elevated temperature condition, SA production is repressed and PTI inhibited through CBP60g/SARD1 and CaM-binding SR1/CAMTA3 dependent pathways (; ).
